# Dcs1p/Dcs2 heterodimer
Organism: Saccharomyces cerevisiae S288C
Source: CYC2008 curated catalogue

Subunits:
DCS1
DCS2

Method: Affinity Capture-Western
References: PMID 16963086